Kinase: Bckdk (branched chain ketoacid dehydrogenase kinase)
Species: Rattus norvegicus
Database: PhosphoSitePlus kinase-substrate dataset
Notation: residue and position, then seven residues on each side, with modifiable residues in lower case

Substrates (2):
- Bckdha (branched chain keto acid dehydrogenase E1 subunit alpha): S333 TYRIGHHstsDDSSA in E1_dh (in vitro, human kinase); S343 DDSSAyRsVDEVNYW in E1_dh (in vitro, human kinase); S333 TYRIGHHstsDDSSA in E1_dh (in vivo and in vitro); S343 DDSSAyRsVDEVNYW in E1_dh (in vitro)
- Bckdk (branched chain ketoacid dehydrogenase kinase): S52 ERSKTVTsFYNQSAI (in vitro)
